MNXR104345: Serine/Lysine Na-dependent exchange (Ser in)

Reaction: L-lysine (MNXM1364268) [side 1] + Na(+) (MNXM27) [side 2] + L-serine (MNXM737787) [side 2] = L-lysine (MNXM1364268) [side 2] + Na(+) (MNXM27) [side 1] + L-serine (MNXM737787) [side 1]
Mass and charge balanced. Transport between compartments.

The same reaction in each source database:
- BiGG SERLYSNaex (Serine/Lysine Na-dependent exchange (Ser in)): Sodium [cytosol] + L-Serine [cytosol] + L-Lysine [extracellular] = L-Lysine [cytosol] + Sodium [extracellular] + L-Serine [extracellular]
- VMH SERLYSNaex: Sodium [extracellular] + L-serine [extracellular] + L-lysine [cytosol] => Sodium [cytosol] + L-serine [cytosol] + L-lysine [extracellular]
